MRPL38 (mitochondrial ribosomal protein L38)
Signalling relations curated in SPIKE. Organism: Homo sapiens.

Interacts with: TCEA2 (Y2H) [PMID 17145710]; HSPB3 (IP) [PMID 16169070]; ERG28 (IP) [PMID 16169070]; PRIM1 (IP) [PMID 16169070]